Reduced, GABA-A receptor activation leads to Decreased, intracellular chloride
Key event relationship 1553, AOP-Wiki
Upstream event: Reduced, GABA-A receptor activation
Downstream event: Decreased, intracellular chloride

Part of:
- presynaptic neuron 2 repression to epilepsy (AOP 231)